Compound: DU-6859
KEGG compound C11248
Also called: Sitafloxacin

Properties:
* Formula: C19H18ClF2N3O3
* Exact mass: 409.1005
* Mol weight: 409.8143

Cross-references:
* CAS: 127254-12-0
* PubChem: 13425
* ChEBI: 4304
* NIKKAJI: J482.678G
